A biochemical reaction

Equation:
UDP-glucose + beta-D-Gentiobiosyl crocetin <=> UDP + trans-Crocetin (beta-D-glucosyl) (beta-D-gentibiosyl) ester

Compounds:
* UDP (C00015, C9H14N2O12P2)
* UDP-glucose (C00029, C15H24N2O17P2)
* trans-Crocetin (beta-D-glucosyl) (beta-D-gentibiosyl) ester (C17513, C38H54O19)
* beta-D-Gentiobiosyl crocetin (C19869, C32H44O14)

Substrate-product pairs:
* UDP / UDP-glucose (RC00005)
* trans-Crocetin (beta-D-glucosyl) (beta-D-gentibiosyl) ester / beta-D-Gentiobiosyl crocetin (RC00523)

Pathways:
* Biosynthesis of various plant secondary metabolites (map00999)
* Metabolic pathways (map01100)
* Biosynthesis of secondary metabolites (map01110)

Modules:
* Crocin biosynthesis, crocetin => crocin (M00900)

Name of this reaction: UDP-glucose:beta-D-gentiobiosylcrocetin 8'-O-D-glucosyltransferase
KEGG reaction R09759

Enzymes:
* crocetin glucosyltransferase (EC 2.4.1.271)

Orthologs:
* crocetin glucosyltransferase (UGT75L6, UGTCs2, K21371)

Cross-references:
* RHEA: 31474
